Caption: Mycothiol biosynthesis. The MshA-D enzymes catalyze a glycosyltransferase, deacetylase, a ligase and an acetytransferase reaction, respectively. The phosphatase is depicted as being unknown at present.
Paper: The 1.6 Å Crystal Structure of Mycobacterium smegmatis MshC: The Penultimate Enzyme in the Mycothiol Biosynthetic Pathway. L.W. Tremblay, et al. Biochemistry. ;47(50):13326-13335. PMC2628295, S1
Pathway figure: Mycothiol biosynthesis
